Pathway figure: REDD1 controls stress-induced reduction in O2 consumption and anabolic processes
Paper: Glucocorticoid-dependent REDD1 expression reduces muscle metabolism to enable adaptation under energetic stress. Florian A. Britto, et al. BMC Biol. 2018;16:65. PMC5998563, F7

Caption: REDD1 controls stress-induced reduction in O2 consumption and anabolic processes. In the basal state, activation of the Akt/mTOR pathway promotes (i) anabolic processes (protein and glycogen synthesis), (ii) the mitochondria/ER interaction, and (iii) oxygen-dependent ATP production. In response to energetic stress, REDD1 inhibits the Akt/mTOR pathway and interacts with MAMs, leading to a coordinated decrease in MAMs extent, mitochondrial oxygen consumption, and anabolic processes. This mechanism could contribute to spare ATP in stressful conditions
